Pathway: gluconeogenesis
Organism: Mycobacterium sp. (strain MCS)

Class: Carbohydrate biosynthesis

Member: Phosphoenolpyruvate carboxykinase [GTP], gene pckG (Mmcs_0176), UniProt Q1BFN7, EC 4.1.1.32
  oxaloacetate + GTP = phosphoenolpyruvate + GDP + CO2 [RHEA:10388]
  Cofactors: Mn(2+)
  Location: Cytoplasm
  Function: Catalyzes the conversion of oxaloacetate (OAA) to phosphoenolpyruvate (PEP), the rate-limiting step in the metabolic pathway that produces glucose from lactate and other precursors derived from the citric acid cycle.
  Evidence for the pathway: by sequence model
Member: Triosephosphate isomerase, gene tpiA (Mmcs_2406), UniProt Q1B9C0, EC 5.3.1.1
  D-glyceraldehyde 3-phosphate = dihydroxyacetone phosphate [RHEA:18585]
  Location: Cytoplasm
  Evidence for the pathway: by sequence model
